Ligand: 11-cis-Retinol
Organism: Homo sapiens

Receptors in cell-cell communication lists:
1. NR2F2 (COUP transcription factor 2): listed by MEBOCOST; metabolite nuclear receptor